Type: small molecule
Organism: Homo sapiens

Targets:
[this small molecule] up-regulates the quantity of iron(2+) (small molecule) as its precursor. PMID 39534872
[this small molecule] up-regulates the quantity of TFRC by relocalization. PMID 39534872
[this small molecule] down-regulates the quantity of SLC40A1 by relocalization. PMID 39534872

Regulator: iron(3+)
Identifier: CHEBI:29034